PON2 (Homo sapiens): relations recorded in Comparative Toxicogenomics Database
Pathway Commons computed the links between genes from records about chemicals. Many just mean that two genes share a chemical or a treatment in the cited papers.

PON2 catalyses a step that follows the step catalysed by CYP2D6 [PMID 20353174, 23850985].
PON2 catalyses a step that precedes the step catalysed by SCARB1 [PMID 9699900, 16030523, 17533223, 21291703].
PON2 changes the state of ADIPOQ [PMID 16185677, 24802182]; AGER [PMID 16185677, 19833897]; ALB [PMID 16185677, 16313995]; ALG2 [PMID 16141008, 18997320]; ALOX5 [PMID 7577949, 16141008]; ALPP [PMID 16141008, 16815919]; ANXA5 [PMID 11578147, 16076491, 16141008]; AOC1 [PMID 12072962, 16141008]; APOA1 [PMID 9699900, 16030523]; APOB [PMID 16185677, 19489629]; APOE [PMID 16185677, 24802182]; AZGP1 [PMID 16185677, 24802182]; BID [PMID 9699900, 12388107, 16030523, 16141008, 16185677, 19284563 and 2 more]; C1R [PMID 16185677, 24802182]; C1S [PMID 16185677, 24802182]; CALM1 [PMID 15381065, 15628869, 16141008]; CALU [PMID 16185677, 24802182]; CAPN1 [PMID 16141008, 31398423]; CASP1 [PMID 16185677, 27783111, 35607288, 35961541]; CASP3 [PMID 9329371, 16185677, 17309078, 18004065, 22524206, 23453443 and 9 more]; CASP8 [PMID 9329371]; CASP9 [PMID 16185677, 30431688]; CASR [PMID 16141008]; CCL2 [PMID 16185677, 16600694, 17665966, 19158351, 22036992, 23329836 and 1 more]; CDK5R1 [PMID 16141008, 18242949].
PON2 changes the state of CEACAM1 [PMID 16185677, 19924377]; CEBPA [PMID 16185677, 24376792]; CEBPB [PMID 16185677, 24376792]; CEBPD [PMID 16185677, 24376792]; CFL1 [PMID 16185677, 24802182]; CHD2 [PMID 16185677, 29042441]; COL1A1 [PMID 16185677, 24802182]; COL1A2 [PMID 16185677, 24802182]; COL3A1 [PMID 16185677, 24802182]; COL4A2 [PMID 16185677, 24802182]; COL5A1 [PMID 16185677, 24802182]; COL6A1 [PMID 16185677, 24802182]; COL6A2 [PMID 16185677, 24802182]; CP [PMID 16141008, 17242517]; CTSL [PMID 16185677, 24802182]; CXCL5 [PMID 16185677, 32613381]; CXCL8 [PMID 16185677, 17665966, 21682256, 35264022]; DAXX [PMID 14505347, 16185677]; EDN1 [PMID 16185677, 24376792]; ENO1 [PMID 16185677, 24802182]; ENO2 [PMID 16185677, 24802182]; EP300 [PMID 16185677, 25192544]; ERBB2 [PMID 16185677, 18655187]; F8 [PMID 11513607, 16141008]; FN1 [PMID 16185677, 16320596, 21829520, 24802182].
PON2 changes the state of GABBR1 [PMID 15627515, 16141008]; GABBR2 [PMID 15627515, 16141008]; GAST [PMID 9277405, 16141008]; GCG [PMID 838844, 16185677]; GH1 [PMID 838844, 16185677]; GHRL [PMID 16185677, 28834253]; GPT [PMID 16185677, 37586544]; GSDMD [PMID 16185677, 35607288]; GSN [PMID 16185677, 24802182]; HBB [PMID 16185677, 25679220, 28911973]; HIBCH [PMID 16185677, 24802182]; HIF1A [PMID 16185677, 25192544]; HMGB1 [PMID 16185677, 19833897]; HNF4A [PMID 16185677, 17992261]; HP [PMID 16185677, 24802182]; HSP90AA1 [PMID 16185677, 18655187]; HSP90B1 [PMID 16185677, 24802182]; HSPB1 [PMID 16185677, 24802182]; ICAM1 [PMID 15304054, 16185677]; IL18 [PMID 16185677, 34212273, 35607288]; IL1B [PMID 16141008, 16185677, 19861503, 21320518, 26341651, 30031708 and 6 more]; IL2 [PMID 16141008, 21320518]; IL6 [PMID 14766238, 15304054, 15528032, 16185677, 17665966, 21682256 and 9 more]; INS [PMID 838844, 9032110, 9329371, 10430617, 10967106, 15153144 and 25 more]; IRS1 [PMID 10430617, 16185677].
PON2 changes the state of ITGB1BP2 [PMID 16141008, 23184943]; ITIH1 [PMID 16141008, 16768462]; ITIH2 [PMID 16141008, 16768462]; JUN [PMID 16185677, 19833897, 28478229]; KCNMA1 [PMID 16185677, 21413024]; KCNMB1 [PMID 16185677, 21413024]; LDLR [PMID 6322751, 9842991, 10395027, 14996478]; MAFA [PMID 16185677]; MAP3K5 [PMID 14505347, 16185677]; MARCO [PMID 16141008, 18836211]; MGP [PMID 16141008, 18369157]; MMP1 [PMID 16185677]; MMP2 [PMID 16141008, 16185677, 22314268, 26179980]; MMP9 [PMID 16141008, 16185677, 22314268, 28478229]; MTOR [PMID 16185677]; NAMPT [PMID 16185677, 23536823]; NCOR1 [PMID 16185677, 33930463]; NOX1 [PMID 9842991, 14996478, 20832062]; NR2F1 [PMID 16185677, 17992261]; OCLN [PMID 11054866, 16141008]; PAIP2 [PMID 12820898, 16185677]; PARP1 [PMID 16185677, 17309078, 28478229]; PCDH19 [PMID 16141008, 18469813]; PEBP1 [PMID 16185677, 24802182]; PIK3R1 [PMID 10430617, 16185677].
PON2 changes the state of PKM [PMID 16185677, 23086999]; PPARGC1A [PMID 16185677, 35445903]; PRL [PMID 6197504, 16141008]; PRLR [PMID 6197504, 16141008]; PSMB5 [PMID 16185677, 24802182]; PTGDS [PMID 16185677, 24802182]; PTK2 [PMID 10640419, 11054866, 16141008, 16185677, 17065336, 17309078 and 13 more]; RELA [PMID 16185677, 19833897, 28478229, 33930463]; RYR1 [PMID 15381065, 15628869, 16141008]; S100A12 [PMID 16185677, 19833897]; S100A13 [PMID 16141008, 16766622]; S100A2 [PMID 16141008, 17239974]; S100A8 [PMID 16141008, 16185677, 17050004, 19833897]; S100A9 [PMID 16141008, 16185677, 17050004, 24802182]; SELE [PMID 15304054, 16185677]; SERPINE1 [PMID 16185677, 16320596]; SERPINF1 [PMID 16185677, 24802182]; SHBG [PMID 16185677, 17992261]; SIRT1 [PMID 16185677, 24451382]; SLC2A5 [PMID 12820898, 16185677]; SOD1 [PMID 12626432, 16141008, 16185677]; SOD2 [PMID 16185677, 17309078, 24802182]; SRI [PMID 16185677, 33930463]; SUGT1 [PMID 16141008, 23184943]; TAGLN [PMID 16185677, 24802182].
PON2 changes the state of TAS1R1 [PMID 16185677, 33992720]; TAS1R2 [PMID 16185677, 33992720]; TAS1R3 [PMID 16185677, 33992720]; TCF19 [PMID 16185677, 29042441]; TGFB1 [PMID 16185677, 17199790]; TIMP1 [PMID 16185677, 24802182]; TJP1 [PMID 11054866, 16141008]; TNF [PMID 11726202, 16185677, 26341651, 30031708, 30802477, 31838053 and 4 more]; TNFAIP6 [PMID 16141008, 16768462]; TNFRSF11B [PMID 16185677, 19924377]; TNNC1 [PMID 16141008, 18212018]; TXN [PMID 16185677, 24802182]; UCHL3 [PMID 16185677, 24802182]; UMOD [PMID 16141008, 35263610]; VCAM1 [PMID 15304054, 16185677]; VEGFA [PMID 12147617, 16185677]; VIM [PMID 16185677, 24802182]; WNT5A [PMID 16141008, 24658506]; XBP1 [PMID 16185677, 31022492]; XRCC5 [PMID 16185677, 22926048]; XRCC6 [PMID 16185677, 22926048]; YY1 [PMID 16185677, 35445903].
PON2 controls consumption of coumarins [PMID 20353174]; docosahexaenoic acid [PMID 15772423]; lactone [PMID 15772423]; phenyl acetate [PMID 20839225]; phenylacetic acid [PMID 16117861].
PON2 controls production of Ca ++ [PMID 16141008]; Glucose [PMID 16185677].
PON2 has its expression controlled by APOE [PMID 29729306]; PON1 [PMID 21673326].
PON2 is affected by 2,6-di-tert-butyl-4-methylphenol [PMID 17916643]; 4-\{[(5,5,8,8-tetramethyl-5,6,7,8-tetrahydronaphthalen-2-yl)carbonyl]amino\}benzoic acid [PMID 16982809]; Acetylglucosamine [PMID 18047607]; Bisphenol B [PMID 34186270]; Ca ++ [PMID 22271317]; N(alpha)-methyl-L-tryptophan [PMID 31054353]; N,N,N',N'-tetrakis(2-pyridylmethyl)ethylenediamine [PMID 12888634]; N-acetyl-L-cysteine [PMID 17916643]; Nicotine [PMID 16949557]; Resveratrol [PMID 23557933]; Rosiglitazone [PMID 16982809]; Selenium [PMID 19244175]; Trolox [PMID 17916643]; Vitamin E [PMID 15544923, 19244175]; acrylamide [PMID 28959563, 32763439]; aflatoxin B1 [PMID 27153756]; all-trans-retinoic acid [PMID 20349282, 23724009, 33167477]; aristolochic acid A [PMID 33212167]; atorvastatin [PMID 14592851]; benzo[a]pyrene [PMID 27901495]; bilirubin IXalpha [PMID 20196124]; bisphenol F [PMID 34186270]; chlorpyrifos [PMID 24979751, 29404631, 36058312]; cobalt dichloride [PMID 19376846, 24612858]; copper(II) sulfate [PMID 19549813].
PON2 is affected by cyclosporin A [PMID 20106945, 25562108, 27989131]; dicrotophos [PMID 28302478]; disodium selenite [PMID 18175754]; doxorubicin [PMID 29803840]; hydrogen peroxide [PMID 20044591, 24979751]; ivermectin [PMID 32959892]; ketoconazole [PMID 36621641]; lead diacetate [PMID 22271317]; methyl methanesulfonate [PMID 23649840]; mithramycin [PMID 24979751]; paracetamol [PMID 29067470]; parathion [PMID 36058312]; perfluorononanoic acid [PMID 32588087]; phenobarbital [PMID 19159669]; rotenone [PMID 29955902]; sunitinib [PMID 31533062]; tert-butyl hydroperoxide [PMID 14729362, 15336504]; thapsigargin [PMID 22378314]; tunicamycin [PMID 22378314]; valproic acid [PMID 21427059, 23179753, 24935251, 25979313, 27188386, 29154799]; vorinostat [PMID 27188386]; zoledronic acid [PMID 20349282].